MNXR134350: phosphoramidate:hexose 1-phosphotransferase

Reaction: phosphoramidate (MNXM1851) + hexose (MNXM56479) = NH4(+) (MNXM729302) + alpha-D-Hexose 1-phosphate (MNXM733628)
Not balanced or not checked.
Compounds:
- phosphoramidate (MNXM1851; chebi:29920), H2NO3P, charge -2, SMILES [H]N([H])P(=O)([O-])[O-]
- hexose (MNXM56479; chebi:18133)
- NH4(+) (MNXM729302; chebi:28938), H4N, charge 1, SMILES [H][N+]([H])([H])[H]
- alpha-D-Hexose 1-phosphate (MNXM733628; keggC:C01171), C6H13O9P, charge 0, SMILES O=P(O)(O)O[C@H]1OC(CO)C(O)C(O)C1O
EC numbers: 2.7.1.62 (phosphoramidate--hexose phosphotransferase)

The same reaction in each source database:
- ModelSEED rxn02255 (phosphoramidate:hexose 1-phosphotransferase; R03148): H+ + Hexose + Phosphoramidate = NH3 + alpha-D-Hexose 1-phosphate
